Pathway: L-histidine biosynthesis
Organism: Methanosphaera stadtmanae (strain ATCC 43021 / DSM 3091 / JCM 11832 / MCB-3)

Class: Amino-acid biosynthesis

Sub-pathway: L-histidine from 5-phospho-alpha-D-ribose 1-diphosphate
Step 2 of 9: Phosphoribosyl-ATP pyrophosphatase, gene hisE (Msp_0267), UniProt Q2NHF0, EC 3.6.1.31
  1-(5-phospho-beta-D-ribosyl)-ATP + H2O = 1-(5-phospho-beta-D-ribosyl)-5'-AMP + diphosphate + H(+) [RHEA:22828]
  Location: Cytoplasm
  Evidence for the pathway: by sequence model
Step 3 of 9: Phosphoribosyl-AMP cyclohydrolase, gene hisI (Msp_0649), UniProt Q2NGK6, EC 3.5.4.19
  1-(5-phospho-beta-D-ribosyl)-5'-AMP + H2O = 1-(5-phospho-beta-D-ribosyl)-5-[(5-phospho-beta-D-ribosylamino)methylideneamino]imidazole-4-carboxamide [RHEA:20049]
  Cofactors: Mg(2+), Zn(2+)
  Location: Cytoplasm
  Function: Catalyzes the hydrolysis of the adenine ring of phosphoribosyl-AMP.
  Evidence for the pathway: by sequence model
Step 4 of 9: 1-(5-phosphoribosyl)-5-[(5-phosphoribosylamino)methylideneamino] imidazole-4-carboxamide isomerase, gene hisA (Msp_0389), UniProt Q2NHB3, EC 5.3.1.16
  1-(5-phospho-beta-D-ribosyl)-5-[(5-phospho-beta-D-ribosylamino)methylideneamino]imidazole-4-carboxamide = 5-[(5-phospho-1-deoxy-D-ribulos-1-ylimino)methylamino]-1-(5-phospho-beta-D-ribosyl)imidazole-4-carboxamide [RHEA:15469]
  Location: Cytoplasm
  Evidence for the pathway: by sequence model
Step 5 of 9: Imidazole glycerol phosphate synthase subunit HisF, gene hisF (Msp_0032), UniProt Q2NI84, EC 4.3.2.10
  5-[(5-phospho-1-deoxy-D-ribulos-1-ylimino)methylamino]-1-(5-phospho-beta-D-ribosyl)imidazole-4-carboxamide + L-glutamine = D-erythro-1-(imidazol-4-yl)glycerol 3-phosphate + 5-amino-1-(5-phospho-beta-D-ribosyl)imidazole-4-carboxamide + L-glutamate + H(+) [RHEA:24793]
  Location: Cytoplasm
  Function: IGPS catalyzes the conversion of PRFAR and glutamine to IGP, AICAR and glutamate. The HisF subunit catalyzes the cyclization activity that produces IGP and AICAR from PRFAR using the ammonia provided by the HisH subunit.
  Evidence for the pathway: by sequence model
Step 6 of 9: Imidazoleglycerol-phosphate dehydratase, gene hisB (Msp_0164), UniProt Q2NHQ1, EC 4.2.1.19
  D-erythro-1-(imidazol-4-yl)glycerol 3-phosphate = 3-(imidazol-4-yl)-2-oxopropyl phosphate + H2O [RHEA:11040]
  Location: Cytoplasm
  Evidence for the pathway: by sequence model
Step 7 of 9: Histidinol-phosphate aminotransferase, gene hisC (Msp_1326), UniProt Q2NEQ0, EC 2.6.1.9
  L-histidinol phosphate + 2-oxoglutarate = 3-(imidazol-4-yl)-2-oxopropyl phosphate + L-glutamate [RHEA:23744]
  Cofactors: pyridoxal 5'-phosphate
  Evidence for the pathway: by sequence model
